tasikamide A, tasikamide B, tasikamide C biosynthetic gene cluster from Streptomyces tasikensis (MIBiG BGC0002661)

Organism: Streptomyces tasikensis (NCBI taxon 2919940)
Biosynthetic class: NRPS, Type I (thioesterases tsk12; release by macrolactamization [doi:10.1021/jacs.1c10369])
Locus: MZ964597.1, positions 1-34057. Evidence linking the locus to the compound: Knock-out studies; Enzymatic assays
Annotation: completeness unknown, quality questionable.

Compounds
- tasikamide A: C63H82N8O12, 1142.6052 Da; class Macrocyclic; SMILES CC[C@H](C)[C@H]1C(=O)N([C@H](C(=O)N[C@@H](C(=O)N[C@H](CC(=O)O[C@@H]([C@@H](C(=O)N1)NC(=O)C(=NNC2=C(C=C(C=C2)O)C(=O)OCCCCCCCCCC(C)C)C)C3=CC=CC=C3)C)CC4=CNC5=C4C=CC=C5OC)[C@H](C6=CC=CC=C6)O)C; structure evidence: NMR [doi:10.1021/jacs.1c10369]; database ids pubchem:169492492, npatlas:NPA033370, chebi:222517
- tasikamide B: C62H80N8O12, 1128.5896 Da; class Macrocyclic; SMILES CC[C@H](C)[C@H]1C(=O)N([C@H](C(=O)N[C@@H](C(=O)N[C@H](CC(=O)O[C@@H]([C@@H](C(=O)N1)NC(=O)C(=NNC2=C(C=C(C=C2)O)C(=O)OCCCCCCCCC(C)C)C)C3=CC=CC=C3)C)CC4=CNC5=C4C=CC=C5OC)[C@H](C6=CC=CC=C6)O)C; structure evidence: NMR [doi:10.1021/jacs.1c10369]; database ids pubchem:169492494, chebi:222521, npatlas:NPA033371
- tasikamide C: C61H78N8O12, 1114.5739 Da; class Macrocyclic; SMILES CC[C@H](C)[C@H]1C(=O)N([C@H](C(=O)N[C@@H](C(=O)N[C@H](CC(=O)O[C@@H]([C@@H](C(=O)N1)NC(=O)C(=NNC2=C(C=C(C=C2)O)C(=O)OCCCCCCCC(C)C)C)C3=CC=CC=C3)C)CC4=CNC5=C4C=CC=C5OC)[C@H](C6=CC=CC=C6)O)C; structure evidence: NMR [doi:10.1021/jacs.1c10369]; database ids chebi:222526, npatlas:NPA033372, pubchem:169492495

Genes, in cluster order
- tsk1 (UMM61363.1): Tsk1. predicted role: regulatory
- tsk2 (UMM61378.1): Tsk2. predicted role: transport
- tsk3 (UMM61364.1): Tsk3. predicted role: biosynthetic, additional; domains PALP
- tsk4 (UMM61365.1): Tsk4. predicted role: biosynthetic, additional; domains p450
- tsk5 (UMM61366.1): Tsk5. predicted role: biosynthetic, additional; domains p450
- tsk6 (UMM61367.1): Tsk6
- tsk7 (UMM61368.1): Tsk7. predicted role: biosynthetic, additional; domain order Aminotran_1_2
- tsk8 (UMM61369.1): Tsk8
- tsk9 (UMM61370.1): Tsk9. predicted role: biosynthetic, additional
- tsk10 (UMM61371.1): Tsk10. predicted role: biosynthetic; domain order Condensation_Starter - AMP-binding - PCP - Condensation_LCL - AMP-binding - PCP - Condensation_LCL - AMP-binding - nMT - PCP
- tsk11 (UMM61372.1): Tsk11. predicted role: biosynthetic; domain order Condensation_LCL - AMP-binding - PCP - Epimerization - TIGR01720 - NRPS-COM_Cterm
- tsk12 (UMM61373.1): Tsk12. predicted role: biosynthetic; domain order NRPS-COM_Nterm - Cglyc - AMP-binding - PCP - Thioesterase
- tsk13 (UMM61374.1): Tsk13. predicted role: biosynthetic, additional
- tsk14 (UMM61375.1): Tsk14. predicted role: biosynthetic, additional; domains p450
- tsk15 (UMM61376.1): Tsk15
- tsk16 (UMM61377.1): Tsk16. predicted role: transport

References: PMID 35060699, doi:10.1021/jacs.1c10369